Reaction: H2O + 4-Methylbenzoyl-CoA <-> Coenzyme A + Toluate (SABIO-RK)

Pseudomonas sp.: 4-hydroxybenzoyl-CoA thioesterase (EC 3.1.2.23), P56653. Source: Structure-activity analysis of base and enzyme-catalyzed 4-hydroxybenzoyl coenzyme A hydrolysis (PMID 16962159).
  - H2O + 4-Methylbenzoyl-CoA => Coenzyme A + Toluate
  - 4-Methylbenzoyl-CoA + H2O => Coenzyme A + Toluate; rate law Michaelis-Menten; recombinant; pH 7.5, 25 °C; Km(4-Methylbenzoyl-CoA) 0.00023 ± 2e-05 M, concentration(unknown compound) 5.4e-06 M, kcat/Km(4-Methylbenzoyl-CoA) 200 M^-1 s^-1, kcat 0.047 ± 0.001 s^-1